Complex: CRL3 E3 ubiquitin ligase complex, KLHL31 variant
Organism: Homo sapiens
Complex Portal accession: CPX-8151
Also called: BCR E3 ubiquitin ligase complex, KLHL31 variant; CRL3-KLHL31 complex
Assembly: Heterohexamer

E3 ubiquitin ligase which catalyzes the transfer of ubiquitin from an E2 enzyme to a substrate bound to a substrate receptor by promoting the formation of an isopeptide bond between the Ub carboxy-terminus and specific lysine side chains on the substrate. CRL3-KLHL31 target proteins include the muscle-specific FLNC (Q14315), which plays a central role in sarcomere assembly and organization, the complex may therefore play a role in myogenesis.

Properties: The cullin protein (CUL3) acts as an assembly factor that provides a scaffold for assembly of a RING box-domain protein (RBX1) and a BTB (Bric-a-brac, Tramtrack, and Broad) domain-containing proteins as substrate receptor. The BTB adaptor domain dimerizes and recruits two CUL3 subunits into the CRL3 complex via an 8 amino acid N-terminal extension sequence of CUL3 which enables binding to the 3-box, a two-helix extension of the BTB domain, in a hydrophobic groove centrally located between the BTB and BACK domains of the adaptor. The BTB-containing proteins typically host a second protein-protein interaction domain, so that a single subunit functions as both adaptor and substrate-recognition module.

Gene Ontology: Cul3-RING ubiquitin ligase complex (GO:0031463); proteasome-mediated ubiquitin-dependent protein catabolic process (GO:0043161); ubiquitin protein ligase activity (GO:0061630); ubiquitin binding (GO:0043130)

Components:
RBX1 (E3 ubiquitin-protein ligase RBX1, UniProt P62877), 2 copies
CUL3 (Cullin-3, UniProt Q13618), 2 copies
KLHL31 (Kelch-like protein 31, UniProt Q9H511), 2 copies

EC: 2.3.2.32
Reactome: R-HSA-976101
Evidence: biological system reconstruction evidence based on inference from background scientific knowledge used in manual assertion (ECO:0005547)
References: PMID 28872460, PMID 35580799, PMID 24959344, PMID 29249570